EC 3.2.1.1: alpha-amylase (BRENDA) (part 35 of 48)

pH range (continued):
- 5-9.5 (pH 5.0: about 40% of maximal activity, pH 9.5: about 70% of maximal activity); Niallia circulans [Takasaki 1982]
- 5.05 (calculated from sequence); Saccharolobus solfataricus [Worthington 2003]
- 5.1-8.2 (pH-range where 50% or more of the maximal activity is maintained, alpha-amylase PA); Bacillus licheniformis [Lee 2006b]
- 5.2-9.3 (above 20% activity within the range of pH 5.2-9.3, with an optimum at pH 7.0); Halothermothrix orenii [Tan 2008]
- 5.5-10; Homo sapiens [Rydberg 2002]
- 5.5-10 (pH 5.5: about 30% of maximal activity, pH 10: about 80% of maximal activity); Lysinibacillus sphaericus [Al-Qodah 2007]
- 5.5-10.5; Anabaena sp. [Reyes-Sosa 2010]
- 5.5-10.5 (more than 50% of maximal activity between pH 6.5 and pH 10.0); Bacillus sp. (in: Bacteria) [Hagihara 2001]
- 5.5-7.5; Bacillus subtilis [Liu 2010a]
- 5.5-9.2 (intestine alpha-amylase, approx. 20% of maximal activity at pH 5.5, approx. 40% of maximal activity at pH 9.2); Ascaris suum [Zoltowska 2001]
- 5.5-9.5 (4000 U/ml at pH 5.5, above 4000 U/ml at pH 10.0, pH-optimum: 10000 U/ml); Bacillus licheniformis [Liu 2008b]
- 5.6-10 (pH 5.6: about 30% of maximal activity, pH 10.0: about 40% of maximal activity); Nocardiopsis sp. [Zhang 2008]
- 5.6-8 (50% of maximal activity of recombinant His-tagged enzyme within this range, inactive below pH 4.5); Paenibacillus sp. SSG-1 [Xu 2018]
- 6-10 (over 50% of maximal activity within this range, inactive at pH 5.0, profile overview); Haloterrigena turkmenica [Santorelli 2016]
- 6-11 (highly active within this range); Bacillus sp. (in: Bacteria) [Pancha 2010]
- 6-13 (pH 6.0: about 35% of maximal activity, pH 13: about 45% of maximal activity); Geobacillus stearothermophilus [Al-Qodah 2006]
- 6-7.5 (pH 6.0: about 85% of maximal activity, pH 7.5: about 70% of maximal activity); Haloarcula japonica [Onodera 2013]
- 6-8 (pH 6.0: about 50% of maximal activity, pH 8.0: about 60% of maximal activity); Pyrococcus furiosus [Laderman 1993]
- 6-8.3 (pH 6.0: about 70% of maximal activity, pH 8.3: about 60% of maximal activity); Niallia circulans [Takasaki 1983]
- 6-9 (activity range, profile overview); Pseudoalteromonas sp. 2-3 [Sanchez 2019]
- 6-9 (pH 6.0: about 80% of maximal activity, pH 9.0: about 45% of maximal activity); Corallococcus sp. EGB [Zhou 2018]
- 6-9 (pH 6.0: about 90% of maximal activity, pH 9.0: about 60% of maximal activity, about 10% of maximal activity at pH 5.0); Halomonas meridiana [Coronado 2000]
- 6.5-10.4 (10% of maximal activity at pH 6.5, approx. 30% of maximal activity at pH 10); Ascaris suum [Zoltowska 2001]
- 6.5-11 (completely inactive in an acidic pH range of 3-5.5, pH 6.0: about 50% of maximal activity, pH 9.0: 68.3% of maximal activity, pH 11: 53.5% of maximal activity); Halorubrum xinjiangense [Moshfegh 2013]
- 6.5-11 (pH 6.5: about 50% of maximal activity, pH 11: about 55% of maximal activity); Halorubrum xinjiangense [Moshfegh 2013]
- 7-12 (purified wild-type alpha-amylase shows good activity over a broad pH range (pH 7-10) and the optimum pH for enzyme activity is pH 8.0. The specific activity is 512.27, 599.65, 773.29 and 757.5 units/mg at pH 5.0, 6.0, 7.0, and 9.0, respectively. Specific activity is still 694.43 units (86%) at pH 10. But beyond pH 10, enzymatic activity is drastically reduced and only 536.9 units/mg specific activity is observed at pH 11.0 which further drops to 157.72 units/mg at pH 12.0); Microbacterium foliorum [Roohi 2018]
- 7.5-13 (approx. 20% of maximal activity at pH 8.0, approx. 90% of maximal activity at pH 10.5-13.0); Bacillus sp. (in: Bacteria) [Burhan 2003]
- 8-10.5 (more than 50% of the maximum activity is detectable between pH 8 and 10.5); Alkalimonas amylolytica [Wang 2006]
- 8-11; Ephestia kuehniella [Pytelkova 2009]

Temperature optimum:
- assay at different temperatures in the range of 37-75°C; Bacillus licheniformis [Bravo Rodriguez 2006]
- cold-active, psychrophilic alpha-amylase; Pseudoalteromonas haloplanktis [D'Amico 2006]
- temperature profile; Mytilus galloprovincialis [Lombrana 2005]
- thermodynamics, overview; Bacillus amyloliquefaciens, Bacillus licheniformis [Fitter 2004]
- 10-15 °C; uncultured organism [Vester 2015]
- 100 °C; Pyrococcus furiosus, Geobacillus thermoleovorans, Bacillus licheniformis, Pyrococcus woesei, Thermothelomyces heterothallicus, Desulfurococcus mucosus, Pyrodictium abyssi, Thermococcus aggregans, Thermococcus guaymasensis [Laderman 1993, Jorgensen 1997, Uma Maheswar Rao 2007, Prakash 2010, Wu 2018]
- 100 °C (assay at); Geobacillus thermoleovorans [Rao 2009]
- 100 °C (optimum and assay at); Geobacillus thermoleovorans [Uma Maheswar Rao 2008]
- 100-105 °C; Pyrococcus furiosus [Jorgensen 1997]
- 110 °C; Bacillus sp. (in: Bacteria) [Pancha 2010]
- 120 °C; Methanocaldococcus jannaschii [Kim 2001]
- 15 °C (wild-type enzyme); Microbacterium foliorum [Roohi 2018]
- 16 °C (higher activity of alpha-amylase at 16°C compared to 4-10°C); Chaerophyllum bulbosum [Geoffriau 2005]
- 20 °C; Bifidobacterium longum, Pseudoalteromonas sp. 2-3 [Lee 2016, Sanchez 2019]
- 20 °C (recombinant enzyme); Bacillus sp. dsh19-1 [Dou 2018]
- 20-25 °C; Euplotes focardii [Yang 2013]
- 20-30 °C; Zabrotes subfasciatus [Pelegrini 2006]
- 22 °C (no activity at room temperature); Pyrococcus furiosus [Dong 1997]
- 25 °C; Oryza sativa, Bacillus subtilis [Chiba 1991, Arabaci 2018]
- 25 °C (assay at); Triticum aestivum, Homo sapiens [Zhang 2005, Ragunath 2008]
- 25 °C (assay at, determination of catalytic properties on the substrates); Bacillus licheniformis [Liu 2008b]
- 25 °C (at pH 7.6); Bacillus amyloliquefaciens [Conrad 1995]
- 27 °C (assay at); Sorghum bicolor [Sai Kumar 2009]
- 29 °C; Pseudoalteromonas haloplanktis [Cipolla 2012]
- 30 recombinant enzyme SH3; Exiguobacterium sp. [Emampour 2015]
- 30 °C; Micrococcus luteus, Penicillium chrysogenum, Wangia sp. C52 [Ilori 1997, Balkan 2005, Homaei 2016]
- 30 °C (2 maxima, muscle alpha-amylase); Ascaris suum [Zoltowska 2001]
- 30 °C (assay at); Homo sapiens [Li 2005]
- 30 °C (assay at, Michaelis-Menten kinetics and kcat determination); Hordeum vulgare [Nielsen 2008]
- 30 °C (assay at, substrate 2-chloro-4-nitrophenyl alpha-D-maltoheptoside); Hordeum vulgare [Juge 2006]
- 30 °C (isoenzyme IC); Gammarus palustris [Guarna 1995]
- 30 °C (recombinant enzyme); Arthrobacter agilis [Kim 2017]
- 30-50 °C; Penicillium brevicompactum [Balkan 2010]
- 31 °C; Anabaena sp. [Reyes-Sosa 2010]
- 35 °C; Bacteria, Nocardiopsis sp., Lactococcus lactis, Moneuplotes crassus, Aspergillus flavus [Sugita 1997, Zhang 2008, Wasko 2010, Yang 2013, Adejuvon 2018]
- 35 °C (enzyme form II); Mytilus galloprovincialis [Lombrana 2005]
- 35-45 °C (isozyme AI-1); Meretrix lusoria [Tsao 2004]
- 35-45 °C (recombinant His-tagged enzyme); Paenibacillus sp. SSG-1 [Xu 2018]
- 37 °C; Tenebrio molitor, Halomonas meridiana, Malus pumila [Buonocore 1976b, Coronado 2000, Kanwal 2004]
- 37 °C (alpha-amylase from salivary gland); Glyphodes pyloalis [Yezdani 2010]
- 37 °C (assay at); Homo sapiens, Sus scrofa, Bacillus licheniformis, Bacillus amyloliquefaciens, Aspergillus oryzae, Aspergillus awamori, Hordeum vulgare, Apis mellifera, Xanthomonas campestris, Eisenia fetida, Streptomyces gulbargensis, Aspergillus fumigatus, Zabrotes subfasciatus, Acanthoscelides obtectus, Callosobruchus maculatus, Dermatophagoides farinae, Tyroborus lini, Tyrophagus putrescentiae, Aleuroglyphus ovatus, Acarus siro, Chortoglyphus arcuatus, Carpoglyphus lactis, Caloglyphus redickorzevi, Lepidoglyphus destructor, Haloarcula japonica [Kandra 2005, Yoon 2005, Matsubara 2004, Bak-Jensen 2004, Babacan 2005, Konsoula 2008, Geng 2008, Ueda 2008, Syed 2009, Ghalanbor 2008, Pelegrini 2008, Erban 2009, Onodera 2013, Zhao 2018, Wang 2018]
- 37 °C (assay at, determination of catalytic properties and pH study); Bacillus licheniformis [Liu 2008b]
- 37 °C (assay at, substrate starch and amylose); Hordeum vulgare [Juge 2006]
- 37 °C (standard assay at); Hordeum vulgare [Nielsen 2008]
- 37-40 °C (alpha-amylase from midgut); Glyphodes pyloalis [Yezdani 2010]
- 38-42 °C; Bacillus licheniformis [Ul-Haq 2007]
- 4 °C (mutant MFSD20); Microbacterium foliorum [Roohi 2018]
- 40 isozyme BAA; Bacillus sp. (in: Bacteria) [Bernhardsdotter 2005]
- 40 °C; Lipomyces starkeyi, Hyphopichia burtonii, Citrus sinensis, Rossellomorea aquimaris, Bacillus sp. marini, Halobacillus sp. amylus, Anoxybacillus sp. GXS-BL [Kang 2004, Takeuchi 2006, Mohamed 2010, Homaei 2016, Liao 2019]
- 40 °C (2 maxima, intestine alpha-amylase); Ascaris suum [Zoltowska 2001]
- 40 °C (assay at); Schwanniomyces occidentalis [Kim 2010]
- 40 °C (broad optimum); Aspergillus oryzae [Abdullah 2015]
- 40 °C (immobilized and free enzyme); Penicillium griseofulvum [Ertan 2006]
- 40 °C (isozyme alpha-amylase I); Heterorhabditis bacteriophora [Mohamed 2004]
- 40 °C (optimal temperature in absence of Ca2+, variant enzyme 21B); Bacillus amyloliquefaciens [Lee 2006a]
- 40 °C (optimal temperature in absence of Ca2+, variant enzyme M111); Bacillus amyloliquefaciens [Lee 2006a]
- 40 °C (recombinant His-tagged chimeric mutant enzyme AmyP-Cr); Cryptococcus sp. S-2 [Peng 2018]
- 40 °C (recombinant enzyme); Tribolium castaneum [Channale 2016]
- 40 °C (soluble enzyme and enzyme immobilized in calcium alginate gel beads); Aspergillus sclerotiorum [Yagar 2008]
- 40 °C (wild-type enzyme AmyP and recombinant His-tagged chimeric mutant enzyme AmyP-Cr); uncultured bacterium [Peng 2018]
- 40-50 °C; Bacillus sp. (in: Bacteria), Saccharomycopsis fibuligera, Bacillus sp. YX-1 [Liu 2007, Hostinova 2010, Homaei 2016]
- 40-60 °C (assay at); Aspergillus oryzae [Siddiqui 2010]
- 42 °C; Alphitobius diaperinus [Cruz 2018]
- 43 °C; Ruminobacter amylophilus [McWethy 1977]
- 45 °C; Paecilomyces sp. (in: Eurotiomycetes), Hyphopichia burtonii, Corallococcus coralloides, Kocuria varians, Eleusine coracana, Morimus funereus, Streptomyces gulbargensis, Nesterenkonia sp., Nocardiopsis sp. B2, Streptomyces sp. D1 [Zenin 1983, Moulin 1978, Farez-Vidal 1995, Adeleye 1990, Nirmala 2003, Dojnov 2008, Syed 2009, Homaei 2016]
- 45 °C (at pH 6.4); Bacillus amyloliquefaciens [Conrad 1995]
- 45 °C (at pH 6.5); Haloarcula japonica [Onodera 2013]
- 45 °C (enzymes from strain SB, T and F show 2 optima: at 45°C and at 60°C); Bacillus amyloliquefaciens [Welker 1967]
- 45 °C (recombinant enzyme); Ruminococcus bromii [Jung 2019]
- 45 °C (soluble enzyme); Bacillus subtilis [Abdel-Naby 1998]
- 45 °C (substrate: soluble starch); Ruminococcus bromii [Jung 2019]
- 45-55 °C (cells grown at 35°C); Geobacillus stearothermophilus, Weizmannia coagulans [Kindle 1983]

References:
[Takasaki 1982] Takasaki, Y. Production of maltohexaose by alpha-amylase from Bacillus circulans G-6 (1982), Agric. Biol. Chem., 46, 1539-1547.
[Takasaki 1983] Takasaki, Y. An amylase producing maltotetraose and maltopentaose from Bacillus circulans (1983), Agric. Biol. Chem., 47, 2193-2199.
[Kindle 1983] Kindle, K.L. Characterization and production of thermostable alpha-amylase (1983), Appl. Biochem. Biotechnol., 8, 153-170.
[Zenin 1983] Zenin, C.T.; Park, Y.K. Purification and characterization of acid alpha-amylase from Paecilomyces sp. (1983), J. Ferment. Technol., 61, 109-112.
[Moulin 1978] Moulin, G.; Glazy, P. Etude de l'alpha amylase de la paroi de Pichia burtonii Boidin (1978), Z. Allg. Mikrobiol., 18, 269-274.
[McWethy 1977] McWethy, S.J.; Hartman, P.A. Purification and some properties of an extracellular alpha-amylase from Bacteroides amylophilus (1977), J. Bacteriol., 129, 1537-1544.
[Buonocore 1976b] Buonocore, V.; Poerio, E.; Silano, V.; Tomasi, M. Physical and catalytic properties of alpha-amylase from Tenebrio molitor L. larvae (1976), Biochem. J., 153, 621-625.
[Conrad 1995] Conrad, B.; Hoang, V.; Polley, A.; Hofemeister, J. Hybrid Bacillus amyloliquefaciens X Bacillus licheniformis alpha-amylases. Construction, properties and sequence determinants (1995), Eur. J. Biochem., 230, 481-490.
[Laderman 1993] Laderman, K.A.; Davis, B.R.; Krutzsch, H.C.; Lewis, M.S.; Griko, Y.V.; Privalov, P.L.; Anfinsen, C.B. The purification and characterization of an extremely thermostable alpha-amylase from the hyperthermophilic archaebacterium Pyrococcus furiosus (1993), J. Biol. Chem., 268, 24394-24401.
[Jorgensen 1997] Jorgensen, S.; Vorgias, C.E.; Antranikian G. Cloning, sequencing, characterization, and expression of an extracellular alpha-amylase from the hyperthermophilic archaeon Pyrococcus furiosus in Escherichia coli and Bacillus subtilis (1997), J. Biol. Chem., 272, 16335-16342.
[Welker 1967] Welker, N.E.; Campbell, L.L. Crystallization and properties of alpha-amylase from five strains of Bacillus amyloliquefaciens (1967), Biochemistry, 6, 3681-3689.
[Farez-Vidal 1995] Farez-Vidal, M.E.; Fernandez-Vivas, A.; Gonzales, F.; Arias, J.M. Properties and significance of an alpha-amylase produced by Myxococcus coralloides D (1995), J. Appl. Bacteriol., 78, 14-19.
[Chiba 1991] Chiba, Y.; Nieda, Y.; Nakayima, T.; Ichishima, E. Unique enzymatic properties of alpha-amylase-III from suspension-cultured rice cells (1991), Agric. Biol. Chem., 55, 901-902.
[Guarna 1995] Guarna, M.M.; Borowsky, R.L. Biochemical properties of amylase isoenzymes from Gammarus palustris. A comparative study (1995), Comp. Biochem. Physiol. B, 112, 619-628.
[Coronado 2000] Coronado, M.J.; Vargas, C.; Hofemeister, J.; Ventosa, A.; Nieto, J.J. Production and biochemical characterization of an alpha-amylase from the moderate halophile Halomonas meridiana (2000), FEMS Microbiol. Lett., 183, 67-71.
[Abdel-Naby 1998] Abdel-Naby, M.A.; Hashem, A.M.; Esawy, M.A.; Abdel-Fattah, A.F. Immobilization of Bacillus subtilis alpha-amylase and characterization of its enzymatic properties (1998), Microbiol. Res., 153, 319-325.
[Ilori 1997] Ilori, M.O.; Amund, O.O.; Omidiji, O. Purification and properties of an alpha-amylase produced by a cassava-fermenting strain of Micrococcus luteus (1997), Folia Microbiol. (Praha), 42, 445-449.
[Adeleye 1990] Adeleye, A.I. Purification and properties of alpha-amylase from Micrococcus varians (1990), J. Basic Microbiol., 30, 717-722.
[Sugita 1997] Sugita, H.; Kuruma, A.; Deguchi, Y. Purification and Some Properties of an ?-Amylase from an Anaerobic Bacterium Isolated from Coastal Sediment. (1997), Biosci. Biotechnol. Biochem., 61, 1757-1759.
[Zoltowska 2001] Zoltowska, K. Purification and characterization of alpha-amylases from the intestine and muscle of Ascaris suum (Nematoda) (2001), Acta Biochim. Pol., 48, 763-774.
[Hagihara 2001] Hagihara, H.; Igarashi, K.; Hayashi, Y.; Endo, K.; Ikawa-Kitayama, K.; Ozaki, K.; Kawai, S.; Ito, S. Novel alpha-amylase that is highly resistant to chelating reagents and chemical oxidants from the alkaliphilic Bacillus isolate KSM-K38 (2001), Appl. Environ. Microbiol., 67, 1744-1750.
[Rydberg 2002] Rydberg, E.H.; Li, C.; Maurus, R.; Overall, C.M.; Brayer, G.D.; Withers, S.G. Mechanistic analyses of catalysis in human pancreatic alpha-amylase: detailed kinetic and structural studies of mutants of three conserved carboxylic acids (2002), Biochemistry, 41, 4492-4502.
[Kim 2001] Kim, J.W.; Flowers, L.O.; Whiteley, M.; Peeples, T.L. Biochemical confirmation and characterization of the family-57-like alpha-amylase of Methanococcus jannaschii (2001), FEMS Microbiol. Rev., 46, 467-473.
[Nirmala 2003] Nirmala, M.; Muralikrishna, G. Three alpha-amylases from malted finger millet (Ragi, Eleusine coracana, Indaf-15) - purification and partial characterization (2003), Phytochemistry, 62, 21-30.
[Burhan 2003] Burhan, A.; Nisa, U.; Gokhan, C.; Omer, C.; Ashabil, A.; Osman, G. Enzymatic properties of a novel thermostable, thermophilic, alkaline and chelator-resistant amylase from an alkaliphilic Bacillus sp. isolate ANT-6 (2003), Proc. Biochem., 38, 1397-1403.
[Geoffriau 2005] Geoffriau, E.; Suel, A.; Briard, M.; Peron, J.Y.; Garay, O.J. Evolution of amylase activity in tuberous-rooted chervil (Chaerophyllum bulbosum L.) roots during storage at various temperatures (2005), Acta Hortic., 682, 1153-1157.
[Pelegrini 2006] Pelegrini, P.B.; Murad, A.M.; Grossi-de-Sa, M.F.; Mello, L.V.; Romeiro, L.A.; Noronha, E.F.; Caldas, R.A.; Franco, O.L. Structure and enzyme properties of Zabrotes subfasciatus alpha-amylase (2006), Arch. Insect Biochem. Physiol., 61, 77-86.
[Kandra 2005] Kandra, L.; Zajacz, A.; Remenyik, J.; Gyemant, G. Kinetic investigation of a new inhibitor for human salivary alpha-amylase (2005), Biochem. Biophys. Res. Commun., 334, 824-828.
[Fitter 2004] Fitter, J.; Haber-Pohlmeier, S. Structural stability and unfolding properties of thermostable bacterial alpha-amylases: a comparative study of homologous enzymes (2004), Biochemistry, 43, 9589-9599.
[Li 2005] Li, C.; Begum, A.; Numao, S.; Park, K.H.; Withers, S.G.; Brayer, G.D. Acarbose rearrangement mechanism implied by the kinetic and structural analysis of human pancreatic alpha-amylase in complex with analogues and their elongated counterparts (2005), Biochemistry, 44, 3347-3357.
[Juge 2006] Juge, N.; Nohr, J.; Le Gal-Coeffet, M.F.; Kramhoft, B.; Furniss, C.S.; Planchot, V.; Archer, D.B.; Williamson, G.; Svensson, B. The activity of barley alpha-amylase on starch granules is enhanced by fusion of a starch binding domain from Aspergillus niger glucoamylase (2006), Biochim. Biophys. Acta, 1764, 275-284.
[Bravo Rodriguez 2006] Bravo Rodriguez, V.; Jurado Alameda, E.; Martinez Gallegos, J.F.; Reyes Requena, A.; Garcia Lopez, A.I. Enzymatic hydrolysis of soluble starch with an alpha-amylase from Bacillus licheniformis (2006), Biotechnol. Prog., 22, 718-722.
[Mohamed 2004] Mohamed, M.A. Purification and characterization of alpha-amylase from the infective juveniles of the nematode Heterorhabditis bacteriophora (2004), Comp. Biochem. Physiol. B, 139, 1-9.
[Lombrana 2005] Lombrana, M.; Suarez, P.; San Juan, F. Two forms of alpha-amylase in mantle tissue of Mytilus galloprovincialis: purification and molecular properties of form II (2005), Comp. Biochem. Physiol. B, 142, 56-66.
[Yoon 2005] Yoon, S.; Robyt, J.F. Activation and stabilization of 10 starch-degrading enzymes by Triton X-100, polyethylene glycols, and polyvinyl alcohols (2005), Enzyme Microb. Technol., 37, 556-562.
[Kang 2004] Kang, H.K.; Lee, J.H.; Kim, D.; Day, D.F.; Robyt, J.F.; Park, K.H.; Moon, T.W. Cloning and expression of Lipomyces starkeyi alpha-amylase in Escherichia coli and determination of some of its properties (2004), FEMS Microbiol. Lett., 233, 53-64.
[Tsao 2004] Tsao, C.; Hsu, Y.; Chao, L.; Jiang, S. Purification and characterization of three amylases from viscera of hard clam Meretrix lusoria (2004), Fish. Sci., 70, 174-182.
[Kanwal 2004] Kanwal, B.; Zia, M.A.; Yasin, M.; Rahman, K.; Sheikh, M.A. Purification and characterization of alpha-amylase from apple (Malus pumila) (2004), Int. J. Agric. Biol., 6, 233-236.
[Matsubara 2004] Matsubara, T.; Ben Ammar, Y.; Anindyawati, T.; Yamamoto, S.; Ito, K.; Iizuka, M.; Minamiura, N. Degradation of raw starch granules by alpha-amylase purified from culture of Aspergillus awamori KT-11 (2004), J. Biochem. Mol. Biol., 37, 422-428.
[Bak-Jensen 2004] Bak-Jensen, K.S.; Andre, G.; Gottschalk, T.E.; Paes, G.; Tran, V.; Svensson, B. Tyrosine 105 and threonine 212 at outermost substrate binding subsites -6 and +4 control substrate specificity, oligosaccharide cleavage patterns, and multiple binding modes of barley alpha-amylase 1 (2004), J. Biol. Chem., 279, 10093-10102.
[Babacan 2005] Babacan, S.; Rand, A.G. Purification of amylase from honey (2005), J. Food Sci., 70, C413-C418.
[D'Amico 2006] D'Amico, S.; Sohier, J.S.; Feller, G. Kinetics and energetics of ligand binding determined by microcalorimetry: insights into active site mobility in a psychrophilic alpha-amylase (2006), J. Mol. Biol., 358, 1296-1304.
[Zhang 2005] Zhang, H.; Shen, W.B.; Zhang, W.; Xu, L.L. A rapid response of beta-amylase to nitric oxide but not gibberellin in wheat seeds during the early stage of germination (2005), Planta, 220, 708-716.
[Balkan 2005] Balkan, B.; Ertan, F. Production and properties of alpha-amylase from Penicillium chrysogenum and its application in starch hydrolysis (2005), Prep. Biochem. Biotechnol., 35, 169-178.
[Ertan 2006] Ertan, F.; Yagar, H.; Balkan, B. Some properties of free and immobilized alpha-amylase from Penicillium griseofulvum by solid state fermentation (2006), Prep. Biochem. Biotechnol., 36, 81-91.
[Bernhardsdotter 2005] Bernhardsdotter, E.C.; Ng, J.D.; Garriott, O.K.; Pusey, M.L. Enzymic properties of an alkaline chelator-resistant alpha-amylase from an alkaliphilic Bacillus sp. isolate L1711 (2005), Process Biochem., 40, 2401-2408.
[Al-Qodah 2007] Al-Qodah, Z.; Daghstani, H.; Geopel, P.; Lafi, W. Determination of kinetic parameters of alpha-amylase producing thermophile Bacillus sphaericus (2007), Afr. J. Biotechnol., 6, 699-706.
[Ul-Haq 2007] Ul-Haq, I.; Ashraf, H.; Ali, S.; Qadeer, M.A. Kinetic characterization of extracellular alpha-amylase from a derepressed mutant of Bacillus licheniformis (2007), Appl. Biochem. Biotechnol., 141, 251-264.
[Uma Maheswar Rao 2007] Uma Maheswar Rao, J.L.; Satyanarayana, T. Purification and characterization of a hyperthermostable and high maltogenic alpha-amylase of an extreme thermophile Geobacillus thermoleovorans (2007), Appl. Biochem. Biotechnol., 142, 179-193.
[Liu 2007] Liu, X.D.; Xu, Y. A novel raw starch digesting alpha-amylase from a newly isolated Bacillus sp. YX-1: Purification and characterization (2007), Biores. Technol., 99, 4315-4320.
[Takeuchi 2006] Takeuchi, A.; Shimizu-Ibuka, A.; Nishiyama, Y.; Mura, K.; Okada, S.; Tokue, C.; Arai, S. Purification and characterization of an alpha-amylase of Pichia burtonii isolated from the traditional starter "murcha" in Nepal (2006), Biosci. Biotechnol. Biochem., 70, 3019-3024.
[Wang 2006] Wang, N.; Zhang, Y.; Wang, Q.; Liu, J.; Wang, H.; Xue, Y.; Ma, Y. Gene cloning and characterization of a novel alpha-amylase from alkaliphilic Alkalimonas amylolytica (2006), Biotechnol. J., 1, 1258-1265.
[Al-Qodah 2006] Al-Qodah, Z. Production and characterization of thermostable alpha-amylase by thermophilic Geobacillus stearothermophilus (2006), Biotechnol. J., 1, 850-857.
[Dojnov 2008] Dojnov, B.; Bozic, N.; Nenadovic, V.; Ivanovic, J.; Vujcic, Z. Purification and properties of midgut alpha-amylase isolated from Morimus funereus (Coleoptera: Cerambycidae) larvae (2008), Comp. Biochem. Physiol. B, 149, 153-160.
[Lee 2006a] Lee, S.; Mouri, Y.; Minoda, M.; Oneda, H.; Inouye, K. Comparison of the wild-type alpha-amylase and its variant enzymes in Bacillus amyloliquefaciens in activity and thermal stability, and insights into engineering the thermal stability of Bacillus alpha-amylase (2006), J. Biochem., 139, 1007-1015.
[Lee 2006b] Lee, S.; Oneda, H.; Minoda, M.; Tanaka, A.; Inouye, K. Comparison of starch hydrolysis activity and thermal stability of two Bacillus licheniformis alpha-amylases and insights into engineering alpha-amylase variants active under acidic conditions (2006), J. Biochem., 139, 997-1005.
[Zhang 2008] Zhang, J.W.; Zeng, R.Y. Purification and characterization of a cold-adapted alpha-amylase produced by Nocardiopsis sp. 7326 isolated from Prydz Bay, Antarctic (2008), Mar. Biotechnol., 10, 75-82.
[Yagar 2008] Yagar, H.; Ertan, F.; Balkan, B. Comparison of some properties of free and immobilized alpha-amylase by Aspergillus sclerotiorum in calcium alginate gel beads (2008), Prep. Biochem. Biotechnol., 38, 13-23.
[Konsoula 2008] Konsoula, Z.; Liakopoulou-Kyriakides, M.; Perysinakis, A.; Chira, P.; Afendra, A.; Drainas, C.; Kyriakidis, D.A. Heterologous expression of a hyperthermophilic alpha-amylase in xanthan gum producing Xanthomonas campestris cells (2008), Appl. Biochem. Biotechnol., 149, 99-108.
[Uma Maheswar Rao 2008] Uma Maheswar Rao, J.L.; Satyanarayana, T. Biophysical and biochemical characterization of a hyperthermostable and Ca2+ -independent alpha-amylase of an extreme thermophile Geobacillus thermoleovorans (2008), Appl. Biochem. Biotechnol., 150, 205-219.
[Liu 2008b] Liu, Y.H.; Lu, F.P.; Li, Y.; Wang, J.L.; Gao, C. Acid stabilization of Bacillus licheniformis alpha amylase through introduction of mutations (2008), Appl. Microbiol. Biotechnol., 80, 795-803.
[Sai Kumar 2009] Sai Kumar, R.S.; Singh, S.A.; Rao, A.G. Conformational stability of alpha-amylase from malted sorghum (Sorghum bicolor): reversible unfolding by denaturants (2009), Biochimie, 91, 548-557.
[Geng 2008] Geng, P.; Qiu, F.; Zhu, Y.; Bai, G. Four acarviosin-containing oligosaccharides identified from Streptomyces coelicoflavus ZG0656 are potent inhibitors of alpha-amylase (2008), Carbohydr. Res., 343, 882-892.
[Ueda 2008] Ueda, M.; Asano, T.; Nakazawa, M.; Miyatake, K.; Inouye, K. Purification and characterization of novel raw-starch-digesting and cold-adapted alpha-amylases from Eisenia foetida (2008), Comp. Biochem. Physiol. B, 150, 125-130.
[Nielsen 2008] Nielsen, M.M.; Seo, E.S.; Bozonnet, S.; Aghajari, N.; Robert, X.; Haser, R.; Svensson, B. Multi-site substrate binding and interplay in barley alpha-amylase 1 (2008), FEBS Lett., 582, 2567-2571.
[Syed 2009] Syed, D.G.; Agasar, D.; Pandey, A. Production and partial purification of alpha-amylase from a novel isolate Streptomyces gulbargensis (2009), J. Ind. Microbiol. Biotechnol., 36, 189-194.
[Tan 2008] Tan, T.C.; Mijts, B.N.; Swaminathan, K.; Patel, B.K.; Divne, C. Crystal structure of the polyextremophilic alpha-amylase AmyB from Halothermothrix orenii: details of a productive enzyme-substrate complex and an N-domain with a role in binding raw starch (2008), J. Mol. Biol., 378, 852-870.
[Ragunath 2008] Ragunath, C.; Manuel, S.G.; Venkataraman, V.; Sait, H.B.; Kasinathan, C.; Ramasubbu, N. Probing the role of aromatic residues at the secondary saccharide-binding sites of human salivary alpha-amylase in substrate hydrolysis and bacterial binding (2008), J. Mol. Biol., 384, 1232-1248.
[Ghalanbor 2008] Ghalanbor, Z.; Ghaemi, N.; Marashi, S.A.; Amanlou, M.; Habibi-Rezaei, M.; Khajeh, K.; Ranjbar, B. Binding of Tris to Bacillus licheniformis alpha-amylase can affect its starch hydrolysis activity (2008), Protein Pept. Lett., 15, 212-214.
[Pelegrini 2008] Pelegrini, P.B.; Lay, F.T.; Murad, A.M.; Anderson, M.A.; Franco, O.L. Novel insights on the mechanism of action of alpha-amylase inhibitors from the plant defensin family (2008), Proteins, 73, 719-729.
[Rao 2009] Rao, J.L.; Satyanarayana, T. Hyperthermostable, Ca(2+)-independent, and high maltose-forming alpha-amylase production by an extreme thermophile Geobacillus thermoleovorans: Whole cell immobilization (2009), Appl. Biochem. Biotechnol., 159, 464-477.
[Mohamed 2010] Mohamed, S.A.; Drees, E.A.; El-Badry, M.O.; Fahmy, A.S. Biochemical properties of alpha-amylase from peel of Citrus sinensis cv. Abosora (2010), Appl. Biochem. Biotechnol., 160, 2054-2065.
[Prakash 2010] Prakash, O.; Jaiswal, N. alpha-Amylase: an ideal representative of thermostable enzymes (2010), Appl. Biochem. Biotechnol., 160, 2401-2414.
[Reyes-Sosa 2010] Reyes-Sosa, F.M.; Molina-Heredia, F.P.; De la Rosa, M.A. A novel alpha-amylase from the cyanobacterium Nostoc sp. PCC 7119 (2010), Appl. Microbiol. Biotechnol., 86, 131-141.
[Liu 2010a] Liu, Y.; Lu, F.; Chen, G.; Snyder, C.L.; Sun, J.; Li, Y.; Wang, J.; Xiao, J. High-level expression, purification and characterization of a recombinant medium-temperature alpha-amylase from Bacillus subtilis (2010), Biotechnol. Lett., 32, 119-124.
[Yezdani 2010] Yezdani, E.; Sendi, J.J.; Zibaee, A.; Ghadamyari, M. Enzymatic properties of alpha-amylase in the midgut and the salivary glands of mulberry moth, Glyphodes pyloalis Walker (Lepidoptera: Pyralidae) (2010), C. R. Biol., 333, 17-22.
[Pytelkova 2009] Pytelkova, J.; Hubert, J.; Lepsik, M.; Sobotnik, J.; Sindelka, R.; Krizkova, I.; Horn, M.; Mares, M. Digestive alpha-amylases of the flour moth Ephestia kuehniella--adaptation to alkaline environment and plant inhibitors (2009), FEBS J., 276, 3531-3546.
[Erban 2009] Erban, T.; Erbanova, M.; Nesvorna, M.; Hubert, J. The importance of starch and sucrose digestion in nutritive biology of synanthropic acaridid mites: alpha-amylases and alpha-glucosidases are suitable targets for inhibitor-based strategies of mite control (2009), Arch. Insect Biochem. Physiol., 71, 139-158.
[Kim 2010] Kim, J.H.; Kim, H.R.; Lim, M.H.; Ko, H.M.; Chin, J.E.; Lee, H.B.; Kim, I.C.; Bai, S. Construction of a direct starch-fermenting industrial strain of Saccharomyces cerevisiae producing glucoamylase, alpha-amylase and debranching enzyme (2010), Biotechnol. Lett., 32, 713-719.
[Pancha 2010] Pancha, I.; Jain, D.; Shrivastav, A.; Mishra, S.K.; Shethia, B.; Mishra, S.; V P, M.; Jha, B. A thermoactive alpha-amylase from a Bacillus sp. isolated from CSMCRI salt farm (2010), Int. J. Biol. Macromol., 47, 288-291.
[Wasko 2010] Wasko, A.; Polak-Berecka, M.; Targonski, Z. A new protein of alpha-amylase activity from Lactococcus lactis (2010), J. Microbiol. Biotechnol., 20, 1307-1313.
[Balkan 2010] Balkan, B.; Ertan, F. The production of a new fungal alpha-amylase degraded the raw starch by means of solid-state fermentation (2010), Prep. Biochem. Biotechnol., 40, 213-228.
[Siddiqui 2010] Siddiqui, K.S.; Poljak, A.; De Francisci, D.; Guerriero, G.; Pilak, O.; Burg, D.; Raftery, M.J.; Parkin, D.M.; Trewhella, J.; Cavicchioli, R. A chemically modified alpha-amylase with a molten-globule state has entropically driven enhanced thermal stability (2010), Protein Eng. Des. Sel., 23, 769-780.
[Hostinova 2010] Hostinova, E.; Janecek, S.; Gasperik, J. Gene sequence, bioinformatics and enzymatic characterization of alpha-amylase from Saccharomycopsis fibuligera KZ (2010), Protein J., 29, 355-364.
[Dong 1997] Dong, G.; Vieille, C.; Savchenko, A.; Zeikus, J. Cloning, sequencing, and expression of the gene encoding extracellular alpha-amylase from Pyrococcus furiosus and biochemical characterization of the recombinant enzyme (1997), Appl. Environ. Microbiol., 63, 3569-3576.
[Worthington 2003] Worthington, P.; Hoang, V.; Perez-Pomares, F.; Blum, P. Targeted disruption of the alpha-amylase gene in the hyperthermophilic archaeon Sulfolobus solfataricus (2003), J. Bacteriol., 185, 482-488.
[Onodera 2013] Onodera, M.; Yatsunami, R.; Tsukimura, W.; Fukui, T.; Nakasone, K.; Takashina, T.; Nakamura, S. Gene analysis, expression, and characterization of an intracellular alpha-amylase from the extremely halophilic archaeon Haloarcula japonica (2013), Biosci. Biotechnol. Biochem., 77, 281-288.
[Moshfegh 2013] Moshfegh, M.; Shahverdi, A.R.; Zarrini, G.; Faramarzi, M.A. Biochemical characterization of an extracellular polyextremophilic alpha-amylase from the halophilic archaeon Halorubrum xinjiangense (2013), Extremophiles, 17, 677-687.
[Vester 2015] Vester, J.; Glaring, M.; Stougaard, P. An exceptionally cold-adapted alpha-amylase from a metagenomic library of a cold and alkaline environment (2015), Appl. Microbiol. Biotechnol., 99, 717-727.
[Yang 2013] Yang, G.; Yang, G.; Aprile, L.; Turturo, V.; Pucciarelli, S.; Pucciarelli, S.; Miceli, C. Characterization and comparative analysis of psychrophilic and mesophilic alpha-amylases from Euplotes species: a contribution to the understanding of enzyme thermal adaptation (2013), Biochem. Biophys. Res. Commun., 438, 715-720.
[Cipolla 2012] Cipolla, A.; Delbrassine, F.; Da Lage, J.L.; Feller, G. Temperature adaptations in psychrophilic, mesophilic and thermophilic chloride-dependent alpha-amylases (2012), Biochimie, 94, 1943-1950.
[Kim 2017] Kim, S.M.; Park, H.; Choi, J.I. Cloning and characterization of cold-adapted alpha-amylase from antarctic Arthrobacter agilis (2017), Appl. Biochem. Biotechnol., 181, 1048-1059 .
[Zhou 2018] Zhou, J.; Li, Z.; Zhang, H.; Wu, J.; Ye, X.; Dong, W.; Jiang, M.; Huang, Y.; Cui, Z. Novel maltogenic amylase CoMA from Corallococcus sp. strain EGB catalyzes the conversion of maltooligosaccharides and soluble starch to maltose (2018), Appl. Environ. Microbiol., 84, e00152-18 .
[Peng 2018] Peng, H.; Li, R.; Li, F.; Zhai, L.; Zhang, X.; Xiao, Y.; Gao, Y. Extensive hydrolysis of raw rice starch by a chimeric alpha-amylase engineered with alpha-amylase (AmyP) and a starch-binding domain from Cryptococcus sp. S-2 (2018), Appl. Microbiol. Biotechnol., 102, 743-750 .
[Dou 2018] Dou, S.; Chi, N.; Zhou, X.; Zhang, Q.; Pang, F.; Xiu, Z. Molecular cloning, expression, and biochemical characterization of a novel cold-active alpha-amylase from Bacillus sp. dsh19-1 (2018), Extremophiles, 22, 739-749 .
[Channale 2016] Channale, S.M.; Bhide, A.J.; Yadav, Y.; Kashyap, G.; Pawar, P.K.; Maheshwari, V.L.; Ramasamy, S.; Giri, A.P. Characterization of two coleopteran alpha-amylases and molecular insights into their differential inhibition by synthetic alpha-amylase inhibitor, acarbose (2016), Insect Biochem. Mol. Biol., 74, 1-11 .
[Wu 2018] Wu, X.; Wang, Y.; Tong, B.; Chen, X.; Chen, J. Purification and biochemical characterization of a thermostable and acid-stable alpha-amylase from Bacillus licheniformis B4-423 (2018), Int. J. Biol. Macromol., 109, 329-337 .
[Zhao 2018] Zhao, L.; Wang, F.; Lu, Q.; Liu, R.; Tian, J.; Huang, Y. Study on interaction between human salivary alpha-amylase and Sorghum procyanidin tetramer binding characteristics and structural analysis (2018), Int. J. Biol. Macromol., 118, 1136-1141 .
[Wang 2018] Wang, M.; Shi, J.; Wang, L.; Hu, Y.; Ye, X.; Liu, D.; Chen, J. Inhibitory kinetics and mechanism of flavonoids from lotus (Nelumbo nucifera Gaertn.) leaf against pancreatic alpha-amylase (2018), Int. J. Biol. Macromol., 120, 2589-2596 .
[Jung 2019] Jung, J.H.; An, Y.K.; Son, S.Y.; Jeong, S.Y.; Seo, D.H.; Kim, M.K.; Park, C.S. Characterization of a novel extracellular alpha-amylase from Ruminococcus bromii ATCC 27255 with neopullulanase-like activity (2019), Int. J. Biol. Macromol., 130, 605-614 .
[Homaei 2016] Homaei, A.; Ghanbarzadeh, M.; Monsef, F. Biochemical features and kinetic properties of alpha-amylases from marine organisms (2016), Int. J. Biol. Macromol., 83, 306-314 .
[Santorelli 2016] Santorelli, M.; Maurelli, L.; Pocsfalvi, G.; Fiume, I.; Squillaci, G.; La Cara, F.; Del Monaco, G.; Morana, A. Isolation and characterisation of a novel alpha-amylase from the extreme haloarchaeon Haloterrigena turkmenica (2016), Int. J. Biol. Macromol., 92, 174-184 .
[Lee 2016] Lee, H.W.; Jeon, H.Y.; Choi, H.J.; Kim, N.R.; Choung, W.J.; Koo, Y.S.; Ko, D.S.; You, S.; Shim, J.H. Characterization and application of BiLA, a psychrophilic alpha-amylase from Bifidobacterium longum (2016), J. Agric. Food Chem., 64, 2709-2718 .
[Roohi 2018] Roohi, A.; Kuddus, M. Strain improvement studies on Microbacterium foliorum GA2 for production of alpha-amylase in solid state fermentation Biochemical characteristics and wash performance analysis at low temperatures (2018), J. Gen. Appl. Microbiol., 63, 347-354 .
[Emampour 2015] Emampour, M.; Noghabi, K.; Zahiri, H. Molecular cloning and biochemical characterization of a novel cold-adapted alpha-amylase with multiple extremozyme characteristics (2015), J. Mol. Catal. B, 111, 79-86 .
[Abdullah 2015] Abdullah, R.; Ikram-Ul-Ha, I. Purification and characterisation of alpha-amylase produced by mutant strain of Aspergillus oryzae EMS-18 (2015), Nat. Prod. Res., 29, 710-716 .
[Cruz 2018] Cruz, W.O.; Sinhori, G.G.C.; de Lima, C.A.R.; Pontes, E.G. Biochemical properties of alpha-amylase from midgut of Alphitobius diaperinus (Panzer) (Coleoptera Tenebrionidae) larvae (2018), Neotrop. Entomol., 47, 698-708 .
[Arabaci 2018] Arabaci, N.; Arikan, B. Isolation and characterization of a cold-active, alkaline, detergent stable alpha-amylase from a novel bacterium Bacillus subtilis N8 (2018), Prep. Biochem. Biotechnol., 48, 419-426 .
[Xu 2018] Xu, Q.; Cao, Y.; Li, X.; Liu, L.; Qin, S.; Wang, Y.; Cao, Y.; Xu, H.; Qiao, D. Purification and characterization of a novel intracellular alpha-amylase with a wide variety of substrates hydrolysis and transglycosylation activity from Paenibacillus sp. SSG-1 (2018), Protein Expr. Purif., 144, 62-70 .
[Sanchez 2019] Sanchez, A.C.; Ravanal, M.C.; Andrews, B.A.; Asenjo, J.A. Heterologous expression and biochemical characterization of a novel cold-active alpha-amylase from the Antarctic bacteria Pseudoalteromonas sp. 2-3 (2019), Protein Expr. Purif., 155, 78-85 .
[Liao 2019] Liao, S.M.; Liang, G.; Zhu, J.; Lu, B.; Peng, L.X.; Wang, Q.Y.; Wei, Y.T.; Zhou, G.P.; Huang, R.B. Influence of calcium ions on the thermal characteristics of alpha-amylase from thermophilic Anoxybacillus sp. GXS-BL (2019), Protein Pept. Lett., 26, 148-157 .
[Adejuvon 2018] Adejuvon, A.; Tsygankova, V.A.; Alonge, A. Effect of cultivation conditions on activity of alpha-amylase from a tropical strain Aspergillus flavus Link (2018), J. Microbiol. Biotechnol. Food Sci., 7, 571-575 .